# GNL3
Organism: Homo sapiens
Identifier: Q9BVP2
Protein name: Guanine nucleotide-binding protein-like 3

Regulation collected from pathway and interaction resources:
1. Signalling regulators without a cited paper, each acts on GNL3: ATM [SPIKE]
2. Signalling regulators without a cited paper, each inhibits GNL3: MIR17HG [KEGG]
3. MYC (Myc proto-oncogene protein) induces transcription of GNL3 [ARACNe-GTEx, DoRothEA-A, ENCODE-proximal, HTRI, HTRIdb, RegNetwork, TFactS, TRED, DoRothEA confidence A; PMID 12747840]
4. Transcription factors without a cited paper, each regulates transcription of GNL3: E2F1 [PAZAR, RegNetwork, TRED, DoRothEA confidence A]
5. Small molecules without a cited paper, each acts on GNL3: 3385, 41867 [CancerDrugsDB]
6. Binding partners, no direction known: AGO2 [HINT, IntAct; PMID 17932509, 24550003]; ASCC2 [HPRD, SPIKE; PMID 16169070]; CEP19 [HuRI, IntAct; PMID 32296183]; NR3C2 [KEGG]; PPP2R5A [HPRD, Lit-BM-17, SPIKE; PMID 16097049, 17145710]; STAT3 [InnateDB, Lit-BM-17; PMID 21988832]

Intercellular roles and location: ecm, intracellular, transmembrane